hsa-miR-524-3p
Homo sapiens, miRTarBase

Content: experimentally tested microRNA to target interactions; genes are those of the organism named

Weak evidence from HITS-CLIP, PMID 19536157 (1):
PRX

Weak evidence from HITS-CLIP, PMID 23824327 (3):
- GLP2R (glucagon like peptide 2 receptor)
- RBMS2 (RNA binding motif single stranded interacting protein 2)
- RHOF (ras homolog family member F, filopodia associated)

Weak evidence from PAR-CLIP, PMID 22291592 (1):
- KPNB1 (karyopherin subunit beta 1)

Weak evidence from PAR-CLIP, PMID 23446348 (1):
ACTB

Weak evidence from PAR-CLIP, PMID 23592263 (4):
- HSD11B1L (hydroxysteroid 11-beta dehydrogenase 1 like)
- ZBTB45 (zinc finger and BTB domain containing 45)
- LHFPL3 (LHFPL tetraspan subfamily member 3)
- UNC13A (unc-13 homolog A)

Weak evidence from PAR-CLIP, PMID 23708386 (1):
AATF

Weak evidence from PAR-CLIP, PMID 24398324 (2):
- VANGL1 (VANGL planar cell polarity protein 1)
- VAV3 (vav guanine nucleotide exchange factor 3)

Weak evidence from PAR-CLIP, PMID 26701625 (3):
ANKRD23, SKI, ZNF516
